1-phosphatidylinositol 4,5-bisphosphate phosphodiesterase zeta-1 (gene PLCZ1, UniProt Q5FX52, HMDBP12095); also called Phosphoinositide phospholipase C-zeta-1, Phospholipase C-zeta-1, PLC-zeta-1

Organism: Rattus norvegicus
EC: 3.1.4.11
Specific function: The production of the second messenger molecules diacylglycerol (DAG) and inositol 1,4,5-trisphosphate (IP3) is mediated by activated phosphatidylinositol-specific phospholipase C enzymes. In vitro, hydrolyzes PtdIns(4,5)P2 in a Ca(2+)-dependent manner. Triggers intracellular Ca(2+) oscillations in oocytes solely during M phase and is involved in inducing oocyte activation and initiating embryonic development up to the blastocyst stage. Is therefore a strong candidate for the egg-activating soluble sperm factor that is transferred from the sperm into the egg cytoplasm following gamete membrane fusion. May exert an inhibitory effect on phospholipase-C-coupled processes that depend on calcium ions and protein kinase C, including CFTR trafficking and function.
Domains: C2 (PF00168), efhand_like (PF09279), PI-PLC-X (PF00388), PI-PLC-Y (PF00387)

Reactions:
1-Phosphatidyl-D-myo-inositol 4,5-bisphosphate + Water = myo-Inositol 1,4,5-trisphosphate + 1,2-Diacyl-sn-glycerol (experimental data; R03435)

Associated metabolites:
Diacylglycerol

Pathways:
Calcium signaling pathway (map04020); Inositol phosphate metabolism (map00562); Oocyte meiosis (map04114); Phosphatidylinositol signaling system (map04070); Thyroid hormone signaling pathway (map04919)

Gene Ontology:
Biological process: phosphatidylinositol-mediated signaling; positive regulation of cytosolic calcium ion concentration involved in egg activation; egg activation; lipid catabolic process; calcium ion transport; elevation of cytosolic calcium ion concentration; multicellular organismal development
Cellular component: perinuclear region of cytoplasm; cytosol; sperm head; cytoplasm; nucleus; pronucleus; nucleolus; nucleoplasm
Molecular function: phosphatidylinositol phospholipase C activity; phosphatidylinositol-4,5-bisphosphate binding; phospholipase C activity; calcium ion binding; phosphatidylinositol-3-phosphate binding; phosphatidylinositol-5-phosphate binding

References:
PMID 18322275